Organism: Lactobacillus helveticus DPC 4571
Source: RegPrecise 3
Regulator type: RNA regulatory element
Size: 2 genes in 1 operons
Method: comparative genomics reconstruction; positions are relative to the first gene's start codon

Regulated operons:
Operon rplU-rpmA
  Element: TCCACATCTGCAACC... at -96 (score 57.4)
  rplU (lhv_1424): LSU ribosomal protein L21p
  rpmA (lhv_1423): LSU ribosomal protein L27p

Regulon: L21_leader regulon
Biological process: Ribosome biogenesis
Regulator family: RF00559
Regulog: L21_leader - Lactobacillaceae
